Automatic matches of the figure's words to Homo sapiens gene names (unchecked): TRAF6, KEAP1, NBR1

Caption: Domain structure of p62 and its interacting partners. There are six main domains/motifs in the p62 protein, necessary for its interaction with the autophagic machinery and with signaling pathways. The N-terminal Phox and Bem1 (PB1, 21-103 aa) domain is involved in the self-oligomerization of p62 or in heterodimerization with NBR1, a protein similar to p62. The PB1 domain is also responsible for the binding to atypical PKC (aPKC) or to ERK1. The central zinc finger ZZ domain (128-163 aa) and the TRAF6-binding domain (TB, 225-250 aa) interact with the RIP and TRAF6 proteins, respectively, to regulate the NF-κB pathway. Through the LC3-interacting region (LIR, 321-345 aa) and the C-terminal ubiquitin-associated domain (UBA, 386-440 aa), p62 links the autophagic machinery to ubiquitinylated protein substrates to promote the selective degradation of these molecules. Finally, the Keap-interacting region (KIR, 346-359 aa) binds Keap1 leading to stabilization and nuclear translocation of the transcription factor Nrf2, engaged in the control of ROS level.
Paper: The Role of the Selective Adaptor p62 and Ubiquitin-Like Proteins in Autophagy. Mónika Lippai, et al. Biomed Res Int. 2014;2014:832704. PMC4075091, F5
Pathway figure: Domain structure of p62 and its interacting partners
